MNXR156014: D proline transport via ABC system periplasm

Reaction: D-proline [side 1] + H(+) [side 1] + ADP [side 1] + phosphate [side 1] = D-proline [side 2] + ATP [side 1] + H2O [side 1]
Mass and charge balanced. Transport between compartments.
Compounds:
- D-proline (MNXM162989; chebi:57726), C5H9NO2, charge 0, SMILES O=C([O-])[C@H]1CCC[NH2+]1
- H(+) (MNXM1; mnx:PROTON), H, charge 1, SMILES [H+]
- ADP (MNXM40333; chebi:456216), C10H12N5O10P2, charge -3, SMILES NC1=NC=NC2=C1N=CN2[C@@H]1O[C@H](COP(=O)([O-])OP(=O)([O-])[O-])[C@@H](O)[C@H]1O
- phosphate (MNXM9; chebi:43474), HO4P, charge -2, SMILES [H]OP(=O)([O-])[O-]
- ATP (MNXM3; chebi:30616), C10H12N5O13P3, charge -4, SMILES NC1=NC=NC2=C1N=CN2[C@@H]1O[C@H](COP(=O)([O-])OP(=O)([O-])OP(=O)([O-])[O-])[C@@H](O)[C@H]1O
- H2O (WATER; mnx:WATER), H2O, charge 0, SMILES [H]O[H]

The same reaction in each source database:
- BiGG DPROabcpp (D proline transport via ABC system periplasm): ADP C10H12N5O10P2 [cytosol] + H+ [cytosol] + Phosphate [cytosol] + D-Proline [cytosol] = ATP C10H12N5O13P3 [cytosol] + H2O H2O [cytosol] + D-Proline [periplasm]
